# CCM2
Organism: Homo sapiens
Identifier: Q9BSQ5
Protein name: Cerebral cavernous malformations 2 protein

Regulation collected from pathway and interaction resources:
STK25 (Serine/threonine-protein kinase 25) activates CCM2 [PhosphoSite, SIGNOR, SPIKE, iPTMnet; PMID 22782892, 17657516]
MYC (Myc proto-oncogene protein) inhibits CCM2 [SPIKE; PMID 17093053]
Signalling regulators without a cited paper, each activates CCM2: AKT1, BTK, HIPK4 [Wang]; DYRK4 [PhosphoNetworks, Wang]
FOXP3 (Forkhead box protein P3) regulates transcription of CCM2 [HTRIdb; PMID 20554955]
GATA2 (Endothelial transcription factor GATA-2) represses transcription of CCM2 [ORegAnno, PAZAR, DoRothEA confidence A; PMID 22951020]
Phosphorylation at Ser384 by STK25 [PhosphoSite, SIGNOR; PMID 22782892]
Binding partners, no direction known: KRIT1 [HINT, InnateDB, IntAct, KEGG, Lit-BM-17, SPIKE; PMID 17657516, 23007647, 25525273, 25910212, 27027284, 33961781, 16037064, 25814554]; MAP3K3 [DIP, HINT, IntAct, Wang; PMID 25982527, 27027284, 26235885]; PDCD10 [HINT, IntAct, KEGG, SPIKE; PMID 17657516, 23266514, 25825518, 27027284]; RIN1 [HINT, HuRI, IntAct; PMID 33961781, 32296183]; TLNRD1 [HINT, HuRI, IntAct; PMID 33961781, 32296183]

Intercellular roles and location: intracellular